# Pirprofen (USAN/INN)
KEGG drug D05515

Properties:
- Formula: C13H14ClNO2
- Exact mass: 251.0713
- Mol weight: 251.71

Efficacy:
- Anti-inflammatory

Interactions:
- Drug interaction

Class:
- Anti-inflammatory
- DG01504  Nonsteroidal anti-inflammatory drug (NSAID)
- DG01908  Anti-inflammatory drug, propionic acid derivative

Classification:
- Anatomical Therapeutic Chemical (ATC) classification > M MUSCULO-SKELETAL SYSTEM > M01 ANTIINFLAMMATORY AND ANTIRHEUMATIC PRODUCTS > M01A ANTIINFLAMMATORY AND ANTIRHEUMATIC PRODUCTS, NON-STEROIDS > M01AE Propionic acid derivatives > M01AE08 Pirprofen
- Drug groups > Anti-inflammatory > DG01504  Nonsteroidal anti-inflammatory drug (NSAID) > DG01908  Anti-inflammatory drug, propionic acid derivative

Comment:
- Propionic acid derivative
- ATC code: M01AE08

Cross-references:
- CAS: 31793-07-4
- PubChem: 47207184
- LigandBox: D05515
- NIKKAJI: J20.028J
